Corticosterone
Rodentia, Comparative Toxicogenomics Database, MeSH D003345

Interactions in context:
- HSD11B1 protein results in increased chemical synthesis of Corticosterone (PMID 22178014)
- [HSD11B1 protein results in increased metabolism of Ketosteroids] which results in increased chemical synthesis of Corticosterone (PMID 22178014)
- Corticosterone binds to and results in increased activity of NR1I2 protein (PMID 16054614)
